Organism: Gallus gallus

Steps in order:

Step 1: inosine 5'-monophosphate (IMP) + NAD+ + H2O => xanthosine 5'-monophosphate (XMP) + NADH + H+
Inputs: NAD + H2O + IMP
Outputs: XMP + NADH + H+
Location: cytosol
Enzyme or catalyst: IMPDH2 (RCJMB04_6c2), IMP dehydrogenase activity (EC 1.1.1.205)
Cytosolic IMPDH2 (inosine-5'-monophosphate dehydrogenase 2) catalyzes the reaction of inosine 5'-monophosphate (IMP), NAD+ and H2O to form xanthosine 5'-monophosphate (XMP) and NADH + H+. Chicken IMPDH2 has been identified only as the inferred product of a cDNA clone; this reaction has been inferred from its better studied human counterpart.
Where:
  XMP = 5'-xanthylate(2-)
Follows, from another pathway: 5'-phosphoribosyl-5-formaminoimidazole-4-carboxamide (FAICAR) <=> inosine 5'-monophosphate + H2O
Next: step 2

Step 2: xanthosine 5'-monophosphate (XMP) + L-glutamine + ATP + H2O => guanosine 5'-monophosphate (GMP) + L-glutamate + adenosine 5'-monophosphate (AMP) + pyrophosphate
Inputs: XMP + L-Gln + ATP + H2O
Outputs: L-Glu + PPi + AMP + GMP
Location: cytosol
Enzyme or catalyst: GMPS (Unknown), GMP synthase (glutamine-hydrolyzing) activity (EC 6.3.5.2)
Cytosolic GMPS (guanine monophosphate synthetase) catalyzes the reaction of xanthosine 5'-monophosphate (XMP), glutamine, ATP, and H2O to form guanosine 5'-monophosphate (GMP), glutamate, adenosine 5'-monophosphate (AMP), and pyrophosphate. Chicken GMPS is known only as the inferred product of a gene predicted from analysis of the chicken genomic DNA sequence. This reaction is inferred from its better studied human counterpart.
Where:
  L-Gln = L-glutamine zwitterion
  L-Glu = L-glutamate(1-)
  GMP = guanosine 5'-monophosphate(2-)

Genes (2): RCJMB04_6c2, Unknown

Pathway: De novo synthesis of GMP
Reactome R-GGA-421223; GO: GMP biosynthetic process (GO:0006177)

Part of: Purine metabolism

GMP (guanosine monophosphate) is synthesized in two steps from IMP (inosine monophosphate). This process has not been studied in chickens but is inferred from well-studied human systems.